Neuromodulation of the parallel fiber-Purkinje cell (PF-PC) synapse
Modulation, Plasticity and Pathophysiology of the Parallel Fiber-Purkinje Cell Synapse. Eriola Hoxha, et al. Front Synaptic Neurosci. 2016;8:35. PMC5093118, F2

Neuromodulation of the parallel fiber-Purkinje cell (PF-PC) synapse. (A) Activation of the serotonin receptor 5-HT7R elicits the depression of the PF-PC synapse via a postsynaptic mechanism that involves the protein kinase C (PKC)-MAPK signaling pathway (see text). (B) α-adrenergic receptors (α1-ARs) exert an inhibitory effect on PF-PC synaptic transmission via Gq/11 and phospholipase C (PLC). α2-ARs are known to inhibit adenylyl cyclase, via Gi-proteins, leading to a decrease of cAMP concentration and protein kinase A (PKA). β-ARs activation facilitates the PF-PC synaptic transmission via the cAMP-PKA signaling pathway. (C) Acetylcholine induces a transient depression of PF-excitatory post-synaptic currents (EPSCs) via M1/M3 postsynaptic muscarinic receptors, which are coupled to Gq and linked to the cannabinoid signaling pathway.

Text mining of the figure suggests these Homo sapiens genes: MAPK14, MAPK1, MAP2K1, PRKD3, PRKCA, PRKCB, MAP2K2, PLCB1, PLCE1, MAPK12, PLCD3, PLCB3, MAPK3, MAPK8, PLCB2, PLCD4, PRKCH, PLCB4, PRKCZ, PRKCE, PLCG1, MAPK11, PRKCD, PLCZ1, MAPK13, PLCG2, PRKCI, PLCD1, MAPK10, PRKCG, PRKCQ, MAPK9
